# CLIC5
Type: protein
Organism: Homo sapiens
Identifier: Q9NZA1
Protein name: Chloride intracellular channel protein 5

Curated causal relations that act on it:
1. FYN (Tyrosine-protein kinase Fyn) up-regulates the activity of CLIC5 by phosphorylation at Tyr33 (EENESPHyDDVHEYL).
  Evidence (PMID 10930415; Homo sapiens, HeLa cell): In this paper, we demonstrate that p64 becomes tyrosine phosphorylated when co-expressed with p59(fyn) in HeLa cells.